Reaction: Noroxopluviine <=> Caranine
KEGG reaction R11752

[Equation]
Noroxopluviine <=> Caranine

[Compounds]
  Caranine (C08521, C16H17NO3)
  Noroxopluviine (C21633, C16H17NO3)

[Pathways]
  Isoquinoline alkaloid biosynthesis (map00950)

[Comment]
  multi-step reaction
  incomplete reaction
